PNCK (pregnancy up-regulated nonubiquitous CaM kinase)
Homo sapiens, PhosphoSitePlus kinase-substrate dataset

Notation: residue and position, then seven residues on each side, with modifiable residues in lower case

Substrates (3):
- HSP90AB1 (heat shock protein 90 alpha family class B member 1): T89 RtLtLVDtGIGMtkA in HATPase_c (in vivo and in vitro)
- HSP90AA1 (heat shock protein 90 alpha family class A member 1): S391 FIrGVVDsEDLPLNI in HSP90 (in vivo and in vitro); T624 QALRDNstMGyMAAk in HSP90 (in vivo and in vitro)
- EIF4G3 (eukaryotic translation initiation factor 4 gamma 3): S1156 NTFMRGGssKDLLDN (in vivo and in vitro)
